Curated chemical-gene interactions, Comparative Toxicogenomics Database
Organism: Gallus gallus

Effects on cell and tissue processes:
- the compound results in decreased neuron projection extension, in Spinal Cord, Cells, Cultured (PMID 9497005)

Compound: tetramethyllead (MeSH C014849)
